# MSC
Organism: Homo sapiens
Identifier: O60682
Protein name: Musculin

Regulation collected from pathway and interaction resources:
- Signalling regulators without a cited paper, each activates MSC: TLR1 [Wang]
- AR (Androgen receptor) regulates transcription of MSC [HTRIdb; PMID 20610535]
- EPAS1 (Endothelial PAS domain-containing protein 1) induces transcription of MSC [TRRUST, DoRothEA confidence D; PMID 21081659]
- KLF4 (Krueppel-like factor 4) represses transcription of MSC [ExTRI, NTNU.Curated; PMID 20519630]
- hsa-miR-378a-3p targets the mRNA of MSC [miRTarBase; PMID 21471220]
- Binding partners, no direction known: EWSR1 [HPRD, SPIKE; PMID 16189514, 16713569]; ID2 [CancerCellMap, HPRD, SPIKE; PMID 11560778, 16189514]; TCF12 [HINT, HPRD, HuRI; PMID 33961781, 9584154]; TCF4 [HINT, HPRD, HuRI, SPIKE; PMID 9584154, 16189514]

Intercellular roles and location: intracellular